Organism: Desulfovibrionales
Source: RegPrecise 3
Regulator type: Transcription factor
Genomes: Desulfovibrio desulfuricans G20 (2 genes); Desulfovibrio vulgaris Hildenborough (2 genes); Desulfohalobium retbaense DSM 5692 (2 genes); Desulfovibrio salexigens DSM 2638 (2 genes)
Most common sites: TCTATCACAAAATTAGATAGA, ACCCTCACTCAATGTGATAGT, ACTATCACATTGAGTGAGGGT, TCTATCTAATTTTGTGATAGA, TCCATCTGTTTTTCAGATAGA, TCAATCCGTCTTCCAGATAGA

Regulated gene orthologs, most conserved first:
- COG4125 (membrane protein, putative): 3 of 4 genomes (Dde_0348, DVU0308, Desal_3365)

Regulog: DVU0309 - Desulfovibrionales
Regulator family: LysR
